L-carnitine biosynthesis

Organism: Homo sapiens
Source: HumanCyc 17.1

Reactions in order:
1. N6,N6,N6-trimethyl-L-lysine + 2-oxoglutarate + oxygen => succinate + 3-hydroxy-N6,N6,N6-trimethyl-L-lysine + CO2 (EC 1.14.11.8; TRIMETHYLLYSINE-DIOXYGENASE-RXN)
   enzyme: Trimethyllysine dioxygenase, mitochondrial, encoded by TMLHE; located in mitochondrion
2. 3-hydroxy-N6,N6,N6-trimethyl-L-lysine => 4-trimethylammoniobutanal + glycine (RXN-9896)
   no enzyme is linked to this step in the database
3. 4-trimethylammoniobutanal + H2O + NAD+ => 2 H+ + γ-butyrobetaine + NADH (EC 1.2.1.47; 1.2.1.47-RXN)
   enzyme: 4-trimethylaminobutyraldehyde dehydrogenase, encoded by ALDH9A1
4. 2-oxoglutarate + γ-butyrobetaine + oxygen => succinate + L-carnitine + CO2 (EC 1.14.11.1; 1.14.11.1-RXN)
   enzyme: Gamma-butyrobetaine dioxygenase, encoded by BBOX1

Genes (4): TMLHE, ALDH9A1, BBOX1, SHMT1

Identifier: PWY-6100
Synonyms: (R)-carnitine biosynthesis
Pathway class: Metabolic Regulator Biosynthesis
Evidence: computational, experimental
References: PMID 11802770, 144128, 15363636, 627563, 16707092

Summary:
General Background L-carnitine is a zwitterionic, quaternary amine carboxylate. It has essential roles in intermediary metabolism including energy metabolism, hormonal action and stress adaptation. Its biosynthetic pathway has been characterized in mammals (reviewed in [PMID 11802770]. L-carnitine is used in pharmaceutical and nutritional preparations and methods have been described for its production and separation from its D-carnitine enantiomer [PMID 12191705, 9830124] and reviewed in [PMID 17910757]. Carnitine is obtained both by endogenous biosynthesis and in the diet. Its homeostasis is also maintained by re-absorption in the kidney. The best characterized role of carnitine is in aiding the transport of activated, long-chain fatty acids into mitochondria for β-oxidation (see mitochondrial L-carnitine shuttle pathway). It also transfers products of peroxisomal β-oxidation into mitochondria for oxidation in the TCA cycle (see TCA cycle III (animals)). Other functions include modulation of acyl-CoA/CoA ratios, energy storage as acetylcarnitine, and excretion of poorly metabolized acyl groups as carnitine esters (reviewed in [PMID 11802770]). About This Pathway L-carnitine is biosynthesized from N6,N6,N6-trimethyl-L-lysine, a compound generated post-translationally via methylation of protein L-lysine residues in a S-adenosyl-methionine-dependent reaction. Proteins modified in this way include calmodulin, myosin, actin, cytochrome C and histones. When these proteins are degraded in lysosomes, N6,N6,N6-trimethyl-L-lysine is released. The rate of carnitine biosynthesis depends upon the availability of N6,N6,N6-trimethyl-L-lysine in the mitochondrial matrix at the site of ε-N-trimethyllysine hydroxylase activity. A transport system for this substrate and the product 3-hydroxy-N6,N6,N6-trimethyl-L-lysine has been postulated [PMID 17944936]. Reviewed in [PMID 11802770] and [PMID 15363636]. The pathway involves C3 hydroxylation of N6,N6,N6-trimethyl-L-lysine by an enzyme found in kidney, liver, heart, muscle and brain mitochondria. L-ascorbate (vitamin C) is required to maintain the iron cofactor of this enzyme in the ferrous state. A cytosolic aldolase located in liver and various other tissues then produces 4-trimethylammoniobutanal. It has been suggested that this enzyme is identical to cytosolic serine hydroxymethyltransferase (EC 2.1.2.1), but this has not been confirmed (reviewed in [PMID 11802770]. After dehydrogenation to γ-butyrobetaine in the cytosol, this compound enters the circulation and is actively transported primarily into the kidney and liver. In these organs a cytosolic enzyme hydroxylates this compound at C3 to produce L-carnitine. In this reaction, L-ascorbate is again required to maintain the ferrous iron cofactor. L-carnitine enters the circulation and is taken up by other tissues via active, sodium-dependent transporters (reviewed in [PMID 15363636]).
